MNXR161872: Phospholipid: diacylglycerol acyltransferase (16:0/20:4(5Z,8Z,11Z,14Z)/16:0)

Reaction: 1,2-Diacyl-sn-glycerol(16:0/20:4(5Z,8Z,11Z,14Z)) + Phosphatidylcholine(18:1(9Z)/16:0) = 1-18:1(9Z)-2-lysophosphatidylcholine + Triacylglycerol (16:0/20:4(5Z,8Z,11Z,14Z)/16:0)
Not balanced or not checked.
Compounds:
- 1,2-Diacyl-sn-glycerol(16:0/20:4(5Z,8Z,11Z,14Z)) (MNXM1091516; biggM:12dgr160204n6)
- Phosphatidylcholine(18:1(9Z)/16:0) (MNXM1093763; biggM:pc1819Z160)
- 1-18:1(9Z)-2-lysophosphatidylcholine (MNXM1091652; biggM:1agpc181)
- Triacylglycerol (16:0/20:4(5Z,8Z,11Z,14Z)/16:0) (MNXM1094179; biggM:tag160204n6160)

The same reaction in each source database:
- BiGG PLDAGAT_PALM_ARA_PALM_PC_5_c (Phospholipid: diacylglycerol acyltransferase (16:0/20:4(5Z,8Z,11Z,14Z)/16:0)): 1-18:1(9Z)-2-lysophosphatidylcholine + Triacylglycerol (16:0/20:4(5Z,8Z,11Z,14Z)/16:0) = Phosphatidylcholine(18:1(9Z)/16:0) + 1,2-Diacyl-sn-glycerol(16:0/20:4(5Z,8Z,11Z,14Z))
